Reaction: Benzyloxycarbonyl-Phe-Arg + coumarin 120 = Benzyloxycarbonyl-phenylalanine-arginine 4-methylcoumarin-7-ylamide + H2O
Not balanced or not checked.
Compounds:
- Benzyloxycarbonyl-Phe-Arg (MNXM164585; sabiorkM:26704)
- coumarin 120 (MNXM16857; chebi:51771), C10H9NO2, charge 0, SMILES CC1=CC(=O)OC2=CC(N)=CC=C12
- Benzyloxycarbonyl-phenylalanine-arginine 4-methylcoumarin-7-ylamide (MNXM164587; sabiorkM:21190), C33H36N6O6, charge 0, SMILES CC1=CC(=O)OC2=C1C=CC(N=C(O)[C@H](CCCNC(=N)N)N=C(O)[C@H](CC1=CC=CC=C1)N=C(O)OCC1=CC=CC=C1)=C2
- H2O (WATER; mnx:WATER), H2O, charge 0, SMILES [H]O[H]

The same reaction in each source database:
- SABIO-RK: H2O + Benzyloxycarbonyl-phenylalanine-arginine 4-methylcoumarin-7-ylamide = NH2Mec + Benzyloxycarbonyl-Phe-Arg

Names: plasma kallikrein; cathepsin B; cathepsin H; papain; cathepsin V; cruzipain
EC numbers: 3.4; 3.4.21; 3.4.21.34 (plasma kallikrein); 3.4.22; 3.4.22.1 (cathepsin B); 3.4.22.16 (cathepsin H); 3.4.22.2 (papain); 3.4.22.43 (cathepsin V); 3.4.22.51 (cruzipain)
Source identifiers: SABIO-RK 11581
MetaNetX MNXR130614
